Pathway figure: Interplay between the Cpx system and the chromosomal AmpC Beta-lactamase regulatory pathway in Enterobacteriaceae
Paper: Complex Response of the CpxAR Two-Component System to β-Lactams on Antibiotic Resistance and Envelope Homeostasis in Enterobacteriaceae. Muriel Masi, et al. Antimicrob Agents Chemother. 2020 Jun;64(6):e00291-20. PMC7269474, F6

Caption: Schematic representation of the interplay between the Cpx system and the chromosomal AmpC β-lactamase regulatory pathway in Enterobacteriaceae. In a wild-type background and under noninducing conditions, the PG is recycled. PG degradation products (disaccharide-peptides [aD-peptides]) are generated in the periplasm by the activity of PBPs. aD-peptides (aD-tripeptides, aD-tetrapeptides, and aD-pentapeptides) are transported into the cytoplasm by the inner membrane permease AmpG and processed by the amidase AmpD into their corresponding monosaccharide-peptides (aM-peptides). aM-peptides are then transformed into UDP-MurNAc-pentapeptides and incorporated to the PG biosynthesis pathway to complete the recycling process. In the cytoplasm, these UDP-MurNAc-pentapeptides interact with AmpR, creating a conformation that represses the transcription of ampC. In addition, normal interactions between CpxP and the periplasmic sensor domain of CpxA keeps the Cpx system off. Strong AmpC inducers such as imipenem simultaneously bind to several PBPs, leading to an increase of aD-pentapeptides in the periplasm (AmpG saturation) and aM-tripeptides (AmpD saturation) in the cytoplasm. In the cytoplasm, the accumulated aM-tripeptides displace UDP-MurNAc-pentapeptides from AmpR, creating a conformation that activates the transcription of ampC. In addition, our data showed that the increased level of aD-pentapeptides in the periplasm is sensed by the Cpx system. The release of CpxP from CpxA-SD by competing interactions with aD-pentapeptides probably switches the Cpx system on. High level of CpxR∼P leads to AmpC overexpression and thus to β-lactam resistance. The proposed feedback loop involving the lytic glycosylase appears in red. It also unknown whether CpxA or CpxP interacts with the putative signaling muropeptide in the periplasm. The cpxAY144N mutation alters the interaction between CpxA-SD and CpxP. This activates the Cpx response and leads to ampC overexpression, even in the absence of AmpC inducers. This mutation also acts on other genes of the Cpx regulon that impact antibiotic resistance.
